Arachidonate (cpd00188) in ModelSEED biochemistry

formula C20H31O2, charge -1, mass 303.0; SMILES CCCCC/C=C\C/C=C\C/C=C\C/C=C\CCCC(=O)[O-]; InChIKey YZXBAPSDXZZRGB-DOFZRALJSA-M

Synonyms: (20:4n6); (5Z,8Z,11Z,14Z)-Icosatetraenoic acid; (5Z,8Z,11Z,14Z)-eicosatetraenoate; (5Z,8Z,11Z,14Z)-icosa-5,8,11,14-tetraenoate; (5Z,8Z,11Z,14Z)-icosatetra-5,8,11,14-enoate; (5Z,8Z,11Z,14Z)-icosatetraenoate; (all-Z)-icosa-5,8,11,14-tetraenoate; 5,8,11,14-icosatetraenoate

KEGG C00219; MetaCyc ARACHIDONIC_ACID; ChEBI 32395; BiGG arachd

Formed in:
- H2O + Lecithin <=> Arachidonate + Lysophospholipid (rxn05967, EC 3.1.1.4)
- H2O + Arachidonyl-CoA => CoA + H+ + Arachidonate (rxn11718, EC 3.1.2.2)
- H2O + Lecithin <=> Arachidonate + 2-Lysolecithin (rxn13951, EC 3.1.1.4)
- H2O + Anandamide <=> Aminoethanol + Arachidonate (rxn16378, EC 3.5.1.99)
- O2 + 8,11,14-Icosatrienoate + Donor-H2 <=> 2 H2O + Arachidonate + Acceptor (rxn24837, EC 1.14.19.-)
- Arachidonate [inside] <=> Arachidonate [outside] (rxn33309)
- H2O + NADP + eicosanal <=> NADPH + 10 H+ + Arachidonate (rxn36375, EC 1.2.1.5)
- H2O + NAD + eicosanal <=> NADH + 10 H+ + Arachidonate (rxn36376, EC 1.2.1.5)
- 14 NADPH + Acetyl-CoA + 22 H+ + 9 Malonyl-CoA => 8 H2O + 14 NADP + 10 CoA + 9 CO2 + Arachidonate (rxn40743)
- H2O + 2-Arachidonoylglycerol => H+ + Glycerol + Arachidonate (rxn44847)
- H2O + 1-hexadecanoyl-2-(5Z,8Z,11Z,14Z-eicosatetraenoyl)-sn-glycero-3-phosphocholine => H+ + Arachidonate + 1-Palmitoylglycerophosphocholine (rxn51172)
- H2O + 1-hexadecanoyl-2-(5Z,8Z,11Z,14Z-eicosatetraenoyl)-sn-glycero-3-phosphoethanolamine => H+ + Arachidonate + 1-16:0-lysoPE (rxn51173)
- H2O + 1-octadecanoyl-2-(5Z,8Z,11Z,14Z-eicosatetraenoyl)-sn-glycero-3-phosphate => H+ + Arachidonate + 1-octadecanoyl-sn-glycerol 3-phosphate (rxn51177)
- H2O + 1-octadecanoyl-2-(5Z,8Z,11Z,14Z-eicosatetraenoyl)-sn-glycero-3-phosphocholine => H+ + Arachidonate + 1-18:0-lysoPC (rxn51193)
- H2O + 1-O-(1Z)-hexadecenyl-2 (5Z,8Z,11Z,14Z)-eicosatetraenoyl-sn-glycero-3-phosphocholine => H+ + Arachidonate + 1-(1Z-hexadecenyl)-sn-glycero-3-phosphocholine (rxn51204)
- H2O + 1-acyl-2-(5Z,8Z,11Z,14Z)-eicosatetraenoyl-sn-glycero-3-phosphoethanolamine <=> H+ + Arachidonate + a 1-acyl-sn-glycero-3-phosphoethanolamine (rxn51221)
- H2O + 1-acyl-2-(5Z,8Z,11Z,14Z-eicosatetraenoyl)-sn-glycero-3-phosphocholine <=> H+ + Arachidonate + a 1-acyl-sn-glycero-3-phosphocholine (rxn51222)
- H2O + 2-(5Z,8Z,11Z,14Z)-eicosatetraenoyl-sn-glycero-3-phosphocholine => H+ + Arachidonate + Glycerophosphocholine (rxn51257)
- H2O + 1-(5Z,8Z,11Z,14Z-eicosatetraenoyl)-sn-glycero-3-phosphocholine => H+ + Arachidonate + Glycerophosphocholine (rxn51258)
- H2O + 1-O-hexadecyl-2-(5Z,8Z,11Z,14Z)-eicosatetraenoyl-sn-glycero-3-phosphocholine => H+ + Arachidonate + 1-O-hexadecyl-sn-glycero-3-phosphocholine (rxn51309)
- H2O + 1,2-di-(5Z,8Z,11Z,14Z-eicosatetraenoyl)-sn-glycero-3-phosphocholine => H+ + Arachidonate + 1-(5Z,8Z,11Z,14Z-eicosatetraenoyl)-sn-glycero-3-phosphocholine (rxn51311)
- H2O + 1-octadecanoyl-2-(5Z,8Z,11Z,14Z-eicosatetraenoyl)-sn-glycero-3-phospho-(1D-myo-inositol) => H+ + Arachidonate + 1-18:0-2-lysophosphatidylinositol (rxn51346)
- H2O + 1-(5Z,8Z,11Z,14Z-eicosatetraenoyl)-2-O-hexadecyl-sn-glycero-3-phosphocholine => H+ + Arachidonate + 2-O-hexadecyl-sn-glycero-3-phosphocholine (rxn51356)
- H2O + 1-heptadecanoyl-2-(5Z,8Z,11Z,14Z-eicosatetraenoyl)-sn-glycero-3-phosphoserine => H+ + Arachidonate + 1-heptadecanoyl-sn-glycero-3-phosphoserine (rxn51928)
- H2O + 1-heptadecanoyl-2-(5Z,8Z,11Z,14Z-eicosatetraenoyl)-sn-glycero-3-phosphocholine => H+ + Arachidonate + 1-17:0-2-lysophosphatidylcholine (rxn51933)
- H2O + 1-heptadecanoyl-2-(5Z,8Z,11Z,14Z-eicosatetraenoyl)-sn-glycero-3-phosphoethanolamine => H+ + Arachidonate + 1-heptadecanoyl-sn-glycero-3-phosphoethanolamine (rxn51938)
- H2O + 1-Arachidonoylglycerol => H+ + Glycerol + Arachidonate (rxn51972)
- H2O + N-(5Z,8Z,11Z,14Z-eicosatetraenoyl)-sphing-4-enine <=> Arachidonate + Sphingoid (rxn52064)
- H2O + N-(5Z,8Z,11Z,14Z-eicosatetraenoyl)-sphinganine <=> Arachidonate + Sphinganine (rxn52070)
- H2O + N-(5Z,8Z,11Z,14Z-eicosatetraenoyl)-(4R)-hydroxysphinganine <=> Arachidonate + Phytosphingosine (rxn52071)
- H2O + (5Z,8Z,11Z,14Z)-eicosatetraenamide => NH3 + Arachidonate (rxn55379)
- H2O + 1-O-methyl-(5Z,8Z,11Z,14Z)-eicosatetraenoate <=> H+ + Methanol + Arachidonate (rxn55386)
- H2O + 1,2,3-tri-(5Z,8Z,11Z,14Z-eicosatetraenoyl)-glycerol <=> H+ + Arachidonate + a di-(5Z,8Z,11Z,14Z-eicosatetraenoyl)-glycerol (rxn55464)
- H2O + N-(5Z,8Z,11Z,14Z)-eicosatetraenoyl-glycine <=> Glycine + Arachidonate (rxn55605)
- H2O + N-(5Z,8Z,11Z,14Z-eicosatetraenoyl)-L-serine <=> L-Serine + Arachidonate (rxn55607)
- H2O + N-(5Z,8Z,11Z,14Z)-eicosatetraenoyl-taurine <=> Arachidonate + Taurine (rxn55633)
- O2 + 2 H+ + 8,11,14-Icosatrienoate + 2 FERROCYTOCHROME-B5 <=> 2 H2O + Arachidonate + 2 FERRICYTOCHROME-B5 (rxn57305)
- H2O + CPD-17284 <=> 2 H+ + Arachidonate + RH (rxn60066)
Consumed in:
- 2 O2 + Arachidonate => PGG2 (rxn01163, EC 1.14.99.1)
- O2 + Arachidonate => 15(S)-HPETE (rxn01164, EC 1.13.11.33)
- O2 + Arachidonate => 8(R)-HPETE (rxn01165, EC 1.13.11.40)
- O2 + Arachidonate => 5(S)-HPETE (rxn01166, EC 1.13.11.34)
- O2 + Arachidonate => 12(S)-HPETE (rxn01167, EC 1.13.11.31)
- ATP + CoA + Arachidonate <=> PPi + AMP + Arachidonyl-CoA (rxn01168, EC 6.2.1.15)
- O2 + Arachidonate => 12(R)-HPETE (rxn04844, EC 1.13.11.-)
- NADPH + O2 + H+ + Arachidonate => H2O + NADP + 20-HETE (rxn04847, EC 1.14.15.3)
- NADPH + O2 + H+ + Arachidonate => H2O + NADP + 19(S)-HETE (rxn04852, EC 1.14.14.1)
- O2 + Arachidonate => 11(R)-HPETE (rxn04853, EC 1.13.11.-)
- NADPH + O2 + H+ + Arachidonate => H2O + NADP + 14,15-EET (rxn04854, EC 1.14.14.1)
- O2 + Arachidonate => 9(S)-HPETE (rxn04855, EC 1.13.11.-)
- NADPH + O2 + H+ + Arachidonate => H2O + NADP + 11,12-EET (rxn04856, EC 1.14.14.1)
- NADPH + O2 + H+ + Arachidonate => H2O + NADP + 8,9-EET (rxn04857, EC 1.14.14.1)
- NADPH + O2 + H+ + Arachidonate => H2O + NADP + 5,6-EET (rxn04858, EC 1.14.14.1)
- O2 + Arachidonate => 8(S)-HPETE (rxn04859, EC 1.13.11.-, 1.13.11.40)
- NADPH + O2 + H+ + Arachidonate => H2O + NADP + 16(R)-HETE (rxn04860, EC 1.14.14.1)
- 2 O2 + Arachidonate + AH2 <=> H2O + Prostaglandin H2 + A (rxn06021, EC 1.14.99.1)
- O2 + Arachidonate => H2O + LTA4 (rxn12169, EC 1.13.11.34)
- O2 + Arachidonate => (6E,8Z,11Z,14Z)-(5s)-5-hydroperoxycosa-6,8,11,14-tetraenoate (rxn19176)
- 2 O2 + Arachidonate + Donor-H2 <=> H2O + Prostaglandin H2 + Acceptor (rxn20620, EC 1.14.99.1)
- O2 + Arachidonate + Donor-H2 <=> 2 H2O + Eicosapentaenoic acid + Acceptor (rxn23158)
- O2 + Arachidonate + Donor-H2 <=> 2 H2O + Adrenic acid + Acceptor (rxn23175)
- NADPH + Arachidonate => H2O + NADP + Abietal (rxn36377, EC 1.2.1.5)
- NADH + Arachidonate => H2O + NAD + Abietal (rxn36378, EC 1.2.1.5)
- NADPH + Arachidonate => H2O + NADP + levopimaradienal (rxn36379, EC 1.2.1.5)
- NADH + Arachidonate => H2O + NAD + levopimaradienal (rxn36380, EC 1.2.1.5)
- NADPH + Arachidonate => H2O + NADP + neoabietadienal (rxn36381, EC 1.2.1.5)
- NADH + Arachidonate => H2O + NAD + neoabietadienal (rxn36382, EC 1.2.1.5)
- NADPH + Arachidonate => H2O + NADP + Palustradienal (rxn36383, EC 1.2.1.5)
- NADH + Arachidonate => H2O + NAD + Palustradienal (rxn36384, EC 1.2.1.5)
- NADPH + Arachidonate => H2O + NADP + 2 H+ + dehydroabietadienal (rxn36385, EC 1.2.1.5)
- NADH + Arachidonate => H2O + NAD + 2 H+ + dehydroabietadienal (rxn36386, EC 1.2.1.5)
- NADPH + Arachidonate => H2O + NADP + Isopimaradienal (rxn36387, EC 1.2.1.5)
- NADH + Arachidonate => H2O + NAD + Isopimaradienal (rxn36388, EC 1.2.1.5)
- O2 + Arachidonate + Reduced flavin <=> H2O + H+ + 8,9-EET + Flavin (rxn40590, EC 1.14.14.M19)
- O2 + Arachidonate + Donor-H2 <=> H2O + 15(S)-HETE + Acceptor (rxn41973)
- NADPH + O2 + H+ + Arachidonate => H2O + NADP + (15R)-hydroxyeicosapentaenoate (rxn42449)
- O2 + Arachidonate + Reduced flavin <=> H2O + H+ + 20-HETE + Flavin (rxn43106)
- O2 + Arachidonate + Reduced flavin <=> H2O + H+ + 11,12-EET + Flavin (rxn43844)
- O2 + Arachidonate + Reduced flavin <=> H2O + H+ + 14,15-EET + Flavin (rxn45228)
- O2 + Arachidonate + Reduced flavin <=> H2O + H+ + 5,6-EET + Flavin (rxn47258)
- 2 O2 + 2 H+ + Arachidonate + Donor-H2 <=> H2O + Prostaglandin H2 + Sulfur-Acceptors (rxn49567)
- O2 + Arachidonate + reduced [NADPH--hemoprotein reductase] <=> H2O + H+ + 20-HETE + oxidized [NADPH--hemoprotein reductase] (rxn51057)
- O2 + Arachidonate + reduced [NADPH--hemoprotein reductase] <=> H2O + H+ + 19-hydroxy-(5Z,8Z,11Z,14Z)-eicosatetraenoate + oxidized [NADPH--hemoprotein reductase] (rxn51058)
- O2 + Arachidonate + reduced [NADPH--hemoprotein reductase] <=> H2O + H+ + 18-hydroxy-(5Z,8Z,11Z,14Z)-eicosatetraenoate + oxidized [NADPH--hemoprotein reductase] (rxn51069)
- Arachidonate + Palmitoylglycerone phosphate <=> Palmitate + 1-(5Z,8Z,11Z,14Z-eicosatetraenoyl)-glycerone 3-phosphate (rxn51243)
- O2 + Arachidonate => 9R-hydroperoxy(5Z,7E,11Z,14Z)-eicosatetraenoate (rxn51351)
- O2 + Arachidonate => (15R)-HPETE (rxn51521)
- O2 + Arachidonate + reduced [NADPH--hemoprotein reductase] <=> H2O + H+ + (18R)-hydroxy-(5Z,8Z,11Z,14Z)-eicosatetraenoate + oxidized [NADPH--hemoprotein reductase] (rxn52684)
- O2 + Arachidonate => 15-hydroperoxy-(5Z,8Z,11Z,13E)-eicosatetraenoate (rxn52698)
- O2 + Arachidonate => 5-hydroperoxy-(6E,8Z,11Z,14Z)-eicosatetraenoate (rxn52701)
- O2 + Arachidonate + reduced [NADPH--hemoprotein reductase] <=> H2O + H+ + (14S,15R)-epoxy-(5Z,8Z,11Z)-eicosatrienoate + oxidized [NADPH--hemoprotein reductase] (rxn52847)
- O2 + Arachidonate + reduced [NADPH--hemoprotein reductase] <=> H2O + H+ + (14R,15S)-epoxy-(5Z,8Z,11Z)-eicosatrienoate + oxidized [NADPH--hemoprotein reductase] (rxn52848)
- O2 + Arachidonate + reduced [NADPH--hemoprotein reductase] <=> H2O + H+ + (11S,12R)-epoxy-(5Z,8Z,14Z)-eicosatrienoate + oxidized [NADPH--hemoprotein reductase] (rxn52852)
- O2 + Arachidonate + reduced [NADPH--hemoprotein reductase] <=> H2O + H+ + (11R,12S)-epoxy-(5Z,8Z,14Z)-eicosatrienoate + oxidized [NADPH--hemoprotein reductase] (rxn52853)
- O2 + Arachidonate + reduced [NADPH--hemoprotein reductase] <=> H2O + H+ + (8R,9S)-epoxy-(5Z,11Z,14Z)-eicosatrienoate + oxidized [NADPH--hemoprotein reductase] (rxn52854)
- O2 + Arachidonate + reduced [NADPH--hemoprotein reductase] <=> H2O + H+ + (8S,9R)-epoxy-(5Z,11Z,14Z)-eicosatrienoate + oxidized [NADPH--hemoprotein reductase] (rxn52859)
- O2 + Arachidonate + reduced [NADPH--hemoprotein reductase] <=> H2O + H+ + 5,6-EET + oxidized [NADPH--hemoprotein reductase] (rxn52861)
- O2 + Arachidonate + reduced [NADPH--hemoprotein reductase] <=> H2O + H+ + 17-hydroxy-(5Z,8Z,11Z,14Z)-eicosatetraenoate + oxidized [NADPH--hemoprotein reductase] (rxn52862)
- O2 + Arachidonate + reduced [NADPH--hemoprotein reductase] <=> H2O + H+ + 16-hydroxy-(5Z,8Z,11Z,14Z)-eicosatetraenoate + oxidized [NADPH--hemoprotein reductase] (rxn52863)
- O2 + 2 H+ + Arachidonate + Donor-H2 <=> H2O + 11(R)-HETE + Sulfur-Acceptors (rxn53027)
- O2 + 2 H+ + Arachidonate + Donor-H2 <=> H2O + Sulfur-Acceptors + (15R)-hydroxyeicosapentaenoate (rxn53028)
- 2 O2 + Arachidonate => (8S,15S)-dihydroperoxy-(5Z,9E,11Z,13E)-eicosatetraenoate (rxn53044)
- 2 O2 + Arachidonate => (14R,15S)-dihydroperoxy-(5Z,8Z,10E,12E)-eicosatetraenoate (rxn53045)
- L-Phenylalanine + Arachidonate <=> H2O + N-(5Z,8Z,11Z,14Z-eicosatetraenoyl)-L-phenylalanine (rxn53122)
- L-Leucine + Arachidonate <=> H2O + N-(5Z,8Z,11Z,14Z-eicosatetraenoyl)-L-leucine (rxn53150)
- O2 + Arachidonate + reduced [NADPH--hemoprotein reductase] <=> H2O + H+ + 14,15-EET + oxidized [NADPH--hemoprotein reductase] (rxn53157)
- O2 + Arachidonate + reduced [NADPH--hemoprotein reductase] <=> H2O + H+ + 11,12-EET + oxidized [NADPH--hemoprotein reductase] (rxn53159)
- O2 + Arachidonate + reduced [NADPH--hemoprotein reductase] <=> H2O + H+ + 12-hydroxy-(5Z,8Z,10E,14Z)-eicosatetraenoate + oxidized [NADPH--hemoprotein reductase] (rxn53160)
- O2 + Arachidonate + reduced [NADPH--hemoprotein reductase] <=> H2O + H+ + 7-hydroxy-(5Z,8Z,11Z,14Z)-eicosatetraenoate + oxidized [NADPH--hemoprotein reductase] (rxn53293)
- O2 + Arachidonate + reduced [NADPH--hemoprotein reductase] <=> H2O + H+ + 13-hydroxy-(5Z,8Z,11Z,14Z)-eicosatetraenoate + oxidized [NADPH--hemoprotein reductase] (rxn53294)
- O2 + Arachidonate + reduced [NADPH--hemoprotein reductase] <=> H2O + H+ + 10-hydroxy-(5Z,8Z,11Z,14Z)-eicosatetraenoate + oxidized [NADPH--hemoprotein reductase] (rxn53295)
- O2 + Arachidonate + reduced [NADPH--hemoprotein reductase] <=> H2O + H+ + 12(R)-HETE + oxidized [NADPH--hemoprotein reductase] (rxn53296)
- O2 + Arachidonate + reduced [NADPH--hemoprotein reductase] <=> H2O + H+ + 11(R)-HETE + oxidized [NADPH--hemoprotein reductase] (rxn53320)
- O2 + Arachidonate + reduced [NADPH--hemoprotein reductase] <=> H2O + H+ + (15R)-hydroxyeicosapentaenoate + oxidized [NADPH--hemoprotein reductase] (rxn53321)
- O2 + Arachidonate + reduced [NADPH--hemoprotein reductase] <=> H2O + H+ + 13(S)-hydroxy-(5Z,8Z,11Z,14Z)-eicosatetraenoate + oxidized [NADPH--hemoprotein reductase] (rxn53324)
- O2 + Arachidonate + reduced [NADPH--hemoprotein reductase] <=> H2O + H+ + 16(R)-HETE + oxidized [NADPH--hemoprotein reductase] (rxn53471)
- O2 + Arachidonate + reduced [NADPH--hemoprotein reductase] <=> H2O + H+ + 16(S)-hydroxy-(5Z,8Z,11Z,14Z)-eicosatetraenoate + oxidized [NADPH--hemoprotein reductase] (rxn53472)
- O2 + Arachidonate => 8-hydroperoxy-(5Z,9E,11Z,14Z)-eicosatetraenoate (rxn55431)
- O2 + Arachidonate => 9-hydroperoxy-(5Z,7E,11Z,14Z)-eicosatetraenoate (rxn55432)
- O2 + Arachidonate => 11-hydroperoxy-(5Z,8Z,12E,14Z)-eicosatetraenoate (rxn55437)
- O2 + Arachidonate + reduced [NADPH--hemoprotein reductase] <=> H2O + H+ + 8,9-EET + oxidized [NADPH--hemoprotein reductase] (rxn55763)
- O2 + Arachidonate + Reduced flavin <=> H2O + H+ + Flavin + 9-HETE (rxn57313)
- H2O + O2 + Arachidonate => 8-Isoprostane (rxn57776)
- H2O + O2 + Arachidonate => 5-iso prostaglandin F2alpha-VI (rxn59495)
- O2 + Arachidonate + Donor-H2 <=> H2O + Acceptor + (15R)-hydroxyeicosapentaenoate (rxn60053)
- H2O + O2 + Arachidonate => H2O2 + 11-HETE (rxn60258)